MNXR174426: membrane Pro-X carboxypeptidase

Reaction: L-2-AMINO-ACID + Peptides = Protein-Amino-Acids + H2O
Not balanced or not checked.
Compounds:
- L-2-AMINO-ACID (MNXM527701; seedM:cpd27344), C2H4NO2*, charge 0, SMILES [*][C@H]([NH3+])C(=O)[O-]
- Peptides (MNXM588971; seedM:cpd27839), *, charge 0, SMILES [*]
- Protein-Amino-Acids (MNXM680844; seedM:cpd27927), C2H3NO*3, charge 1, SMILES [*][NH2+]C([*])C([*])=O
- H2O (WATER; mnx:WATER), H2O, charge 0, SMILES [H]O[H]
EC numbers: 3.4.17.16 (membrane Pro-Xaa carboxypeptidase)

The same reaction in each source database:
- ModelSEED rxn18069 (membrane Pro-X carboxypeptidase; 3.4.17.16-RXN.c; Pro-X carboxypeptidase; Pro-Xaa carboxypeptidase; carboxypeptidase P; microsomal carboxypeptidase): H2O + Protein-Amino-Acids = L-2-AMINO-ACID + Peptides
